Olfr741 (MGI:MGI:3030575)
GO-CAM causal activity model. Organism: Mus musculus.

Annotated activities:
- Or11g25 acts causally upstream of or within G protein-coupled receptor signaling pathway [PMID 14611657]
- Or11g25 acts causally upstream of or within sensory perception of smell [PMID 14611657]
- Or11g25 has olfactory receptor activity [PMID 14611657]
Other statements:
- Or11g25 (located in membrane) [PMID 14611657]